One subsystem of iECABU_c1320, a genome-scale metabolic model of Escherichia coli ABU 83972: 20 reactions and 5 genes.

- Salmochelin-SX [extracellular space] ⇌ Salmochelin-SX [periplasm]. Salmochelin SX via diffusion extracellular to periplasm, encoded by phoE [ECABU_c03420] or ompN [ECABU_c16320] or ECABU_c25510. MetaNetX MNXR104262.
- Deoxyribose [extracellular space] ⇌ Deoxyribose [periplasm]. Deoxyribose transport via diffusion extracellular to periplasm, encoded by phoE [ECABU_c03420] or ompN [ECABU_c16320] or ECABU_c25510. MetaNetX MNXR97783.
- Isocitrate [extracellular space] ⇌ Isocitrate [periplasm]. Citrate transport via diffusion extracellular to periplasm, encoded by phoE [ECABU_c03420] or ompN [ECABU_c16320] or ECABU_c25510. MetaNetX MNXR100788.
- 3-Phospho-D-glycerate [extracellular space] ⇌ 3-Phospho-D-glycerate [periplasm]. 3 Phospho D glycerate transport via diffusion extracellular to periplasm, encoded by phoE [ECABU_c03420] or ompN [ECABU_c16320] or ECABU_c25510. MetaNetX MNXR94974.
- L Cystine [extracellular space] ⇌ L Cystine [periplasm]. L cystine transport via diffusion extracellular to periplasm, encoded by phoE [ECABU_c03420] or ompN [ECABU_c16320] or ECABU_c25510. MetaNetX MNXR97004.
- Oxaloacetate [extracellular space] ⇌ Oxaloacetate [periplasm]. Oxaloacetate transport via diffusion extracellular to periplasm (EC 5.3.2.2), encoded by ompN [ECABU_c16320] or phoE [ECABU_c03420] or ECABU_c25510. MetaNetX MNXR102100.
- D-Tagatose [extracellular space] ⇌ D-Tagatose [periplasm]. D Tagatose transport via diffusion extracellular to periplasm, encoded by phoE [ECABU_c03420] or ompN [ECABU_c16320] or ECABU_c25510. MetaNetX MNXR104707.
- Cis-Aconitate [extracellular space] ⇌ Cis-Aconitate [periplasm]. Cisaconitat transport via diffusion extracellular to periplasm, encoded by phoE [ECABU_c03420] or ompN [ECABU_c16320] or ECABU_c25510. MetaNetX MNXR95381.
- Tetrathionate [extracellular space] ⇌ Tetrathionate [periplasm]. Tetrathionate transport via diffusion extracellular to periplasm, encoded by phoE [ECABU_c03420] or ompN [ECABU_c16320] or ECABU_c25510. MetaNetX MNXR104796.
- Aminoimidazole-riboside [extracellular space] ⇌ Aminoimidazole-riboside [periplasm]. Aminoimidazole riboside transport via diffusion extracellular to periplasm, encoded by phoE [ECABU_c03420] or ompN [ECABU_c16320] or ECABU_c25510. MetaNetX MNXR95648.
- 2-Aminoethylphosphonate [extracellular space] ⇌ 2-Aminoethylphosphonate [periplasm]. AEP transport via diffusion extracellular to periplasm, encoded by phoE [ECABU_c03420] or ompN [ECABU_c16320] or ECABU_c25510. MetaNetX MNXR95499.
- Cellobiose [extracellular space] ⇌ Cellobiose [periplasm]. Cellobiose transport transport via diffusion extracellular to periplasm, encoded by phoE [ECABU_c03420] or ompF [ECABU_c09680] or ompN [ECABU_c16320] or ECABU_c25510. MetaNetX MNXR96760.
- Cellobiose [periplasm] → Cellobiose [cytosol]. Cellobiose transport via permease, encoded by bglH1 [ECABU_c17600]. MetaNetX MNXR96760.
- D-Glycerate 2-phosphate [extracellular space] ⇌ D-Glycerate 2-phosphate [periplasm]. D Glycerate 2 phosphate transport via diffusion extracellular to periplasm, encoded by phoE [ECABU_c03420] or ompN [ECABU_c16320] or ECABU_c25510. MetaNetX MNXR94826.
- Formamide [extracellular space] ⇌ Formamide [periplasm]. Formamide transport via diffusion extracellular to periplasm, encoded by phoE [ECABU_c03420] or ompN [ECABU_c16320] or ECABU_c25510. MetaNetX MNXR99611.
- 3 Hydroxyphenylacetic acid [extracellular space] ⇌ 3 Hydroxyphenylacetic acid [periplasm]. 3 hydroxyphenylacetic acid transport via diffusion extracellular to periplasm, encoded by phoE [ECABU_c03420] or ompF [ECABU_c09680] or ompN [ECABU_c16320] or ECABU_c25510. MetaNetX MNXR94986.
- D Galactosamine [extracellular space] ⇌ D Galactosamine [periplasm]. D Galactosamine transport transport via diffusion extracellular to periplasm, encoded by phoE [ECABU_c03420] or ompF [ECABU_c09680] or ompN [ECABU_c16320] or ECABU_c25510. MetaNetX MNXR99933.
- Salicin [extracellular space] ⇌ Salicin [periplasm]. Salicin transport transport via diffusion extracellular to periplasm, encoded by phoE [ECABU_c03420] or ompF [ECABU_c09680] or ompN [ECABU_c16320] or ECABU_c25510. MetaNetX MNXR104264.
- Salicin [periplasm] → Salicin [cytosol]. Salicin transport via permease, encoded by bglH1 [ECABU_c17600]. MetaNetX MNXR104264.
- Raffinose [extracellular space] ⇌ Raffinose [periplasm]. Raffinose transport transport via diffusion extracellular to periplasm, encoded by phoE [ECABU_c03420] or ompF [ECABU_c09680] or ompN [ECABU_c16320] or ECABU_c25510. MetaNetX MNXR103418.

Genes: phoE, ompN, ECABU_c25510, ompF, bglH1

Subsystem: Transport Outer Membrane Porin